Regulog: YvcP - Bacillales
Species: Bacillales
Database: RegPrecise 3
Biological process: Bacitracin resistance
Effector: YvcQ, sensor histidine kinase
Regulator family: OmpR
Regulator type: Transcription factor
Regulation mode: activator
Genomes: Bacillus clausii KSM-K16 (2 genes); Bacillus subtilis subsp. subtilis str. 168 (2 genes); Bacillus halodurans C-125 (2 genes); Paenibacillus sp. JDR-2 (2 genes)
Most common sites: TGACAAA-(2)-TGTAAGC, TGACAGC-(2)-TGTAAGA, TGACAAC-(2)-TGTCACC, TGACAAA-(2)-CGTAAGA

Regulated gene orthologs, most conserved first:
- yvcR (ABC transporter ATP-binding protein YvcR): 4 of 4 genomes (ABC3229, BSU34700, BH0753, Pjdr2_4843)
- yvcS (ABC transporter permease protein YvcS): 4 of 4 genomes (ABC3230, BSU34690, BH0752, Pjdr2_4842)
